Mineral balance in osteocyte-less (OCL) mice
Effect of Osteocyte-Ablation on Inorganic Phosphate Metabolism: Analysis of Bone–Kidney–Gut Axis. Osamu Fujii, et al. Front Endocrinol (Lausanne). 2017;8:359. PMC5742590, F7

Mineral balance in osteocyte-less (OCL) mice. Osteocyte ablation affects mineral metabolism in the kidney and intestinal tract. The OCL mice showed increased renal inorganic phosphate (Pi) excretion (suppression of Npt2a and Npt2c) by enhanced intestinal Pi absorption (elevation of Npt2b). The OCL mice exhibited markedly suppressed renal Klotho expression, possibly reflecting a disrupted FGF23–Klotho system. OCL causes abnormalities in the bile acid (FGF15/FXR/CYP7A1) signaling pathway in the intestine–liver axis and stimulates intestinal Pi absorption. Thus, osteocytes may be an important regulator of mineral balance in addition to bile acid metabolism.

Text mining of the figure suggests these Mus musculus genes: Cyp7a1, Fgf15, Fgf23
